aminoindanol
Mus musculus, Comparative Toxicogenomics Database, MeSH C116915

Interactions in context:
- aminoindanol binds to and results in increased activity of AHR protein (PMID 11790108)
